MNXR193153: reaction in the MetaNetX namespace

Reaction: 22-oxocholest-4-en-3-one + propanoyl-CoA = 24-hydroxy-3-oxocholest-4-en-26-oyl-CoA
Mass and charge balanced.
Compounds:
- 22-oxocholest-4-en-3-one (MNXM1132340; metacycM:CPD-23360), C24H36O2, charge 0, SMILES C[C@H](CCC=O)[C@H]1CC[C@H]2[C@@H]3CCC4=CC(=O)CC[C@]4(C)[C@H]3CC[C@]12C
- propanoyl-CoA (MNXM1364266; chebi:57392), C24H36N7O17P3S, charge -4, SMILES CCC(=O)SCCNC(=O)CCNC(=O)[C@H](O)C(C)(C)COP(=O)([O-])OP(=O)([O-])OC[C@H]1O[C@@H](N2C=NC3=C2N=CN=C3N)[C@H](O)[C@@H]1OP(=O)([O-])[O-]
- 24-hydroxy-3-oxocholest-4-en-26-oyl-CoA (MNXM9919; metacycM:CPD-13694), C48H72N7O19P3S, charge -4, SMILES CC(C(=O)SCCNC(=O)CCNC(=O)[C@H](O)C(C)(C)COP(=O)([O-])OP(=O)([O-])OC[C@H]1O[C@@H](N2C=NC3=C2N=CN=C3N)[C@H](O)[C@@H]1OP(=O)([O-])[O-])C(O)CC[C@@H](C)[C@H]1CC[C@H]2[C@@H]3CCC4=CC(=O)CC[C@]4(C)[C@H]3CC[C@]12C

The same reaction in each source database:
- MetaCyc RXN-21469: 24-hydroxy-3-oxocholest-4-en-26-oyl-CoA => 22-oxocholest-4-en-3-one + propanoyl-CoA
